lpar4 (ZFIN:ZDB-GENE-120201-1)
Organism: Danio rerio
Type: Gene Ontology causal activity model

Annotated activities:
- lpar4 has lysophosphatidic acid receptor activity [PMID 21971049]
- lpar4 acts causally upstream of or within angiogenesis [PMID 21971049]